Lipoprotein biosynthesis (signal peptide cleavage) in Francisella tularensis subsp. mediasiatica (strain FSC147)

Class: Protein modification

Member: Lipoprotein signal peptidase, gene lspA (FTM_0502), UniProt B2SF87, EC 3.4.23.36
  Release of signal peptides from bacterial membrane prolipoproteins. Hydrolyzes -Xaa-Yaa-Zaa-|-(S,diacylglyceryl)Cys-, in which Xaa is hydrophobic (preferably Leu), and Yaa (Ala or Ser) and Zaa (Gly or Ala) have small, neutral side chains.
  Location: Cell inner membrane; Multi-pass membrane protein
  Function: This protein specifically catalyzes the removal of signal peptides from prolipoproteins.
  Evidence for the pathway: by sequence model
